# Epidermis, floral abscission zone

Organism: Arabidopsis thaliana
Source: GreenCells
Tissue: floral abscission zone

Markers from single-cell data (lncRNA) (7):
- ATHA_LNC000532
- STRG.7041
- AT3G06355 (ncRNA)
- AT1G25098 (ncRNA)
- ATHA_LNC000689
- STRG.10968
- STRG.5933
